Enzyme: protein-Npi-phosphohistidine---D-fructose phosphotransferase
EC 2.7.1.202
Class: Transferases > Transferring phosphorus-containing groups > Phosphotransferases with an alcohol group as acceptor
Systematic name: protein-Npi-phospho-L-histidine:D-fructose Npi-phosphotransferase
Also called: fruAB (gene names); fructose PTS permease; EIIFru; Enzyme IIFru

## Reaction
[protein]-Npi-phospho-L-histidine + D-fructose[side 1] = [protein]-L-histidine + D-fructose 1-phosphate[side 2]

## Reactions in KEGG
Protein N(pi)-phospho-L-histidine + D-Fructose <=> Protein histidine + D-Fructose 1-phosphate (R03232)

## Substrates
[protein]-Npi-phospho-L-histidine; D-fructose[side 1]

## Products
[protein]-L-histidine; D-fructose 1-phosphate[side 2]

## Pathways
Fructose and mannose metabolism (map00051)
Metabolic pathways (map01100)
Microbial metabolism in diverse environments (map01120)

## Comment
This enzyme is a component (known as enzyme II) of a phosphoenolpyruvate (PEP)-dependent, sugar transporting phosphotransferase system (PTS). The system, which is found only in prokaryotes, simultaneously transports its substrate from the periplasm or extracellular space into the cytoplasm and phosphorylates it. The phosphate donor, which is shared among the different systems, is usually a phospho-carrier protein of low molecular mass that has been phosphorylated by EC 2.7.3.9 (phosphoenolpyruvate---protein phosphotransferase). The enzyme from the bacterium Escherichia coli is an exception, since it is phosphorylated directly by EC 2.7.3.9. The reaction involves a successive transfer of the phosphate group to several amino acids within the enzyme before the final transfer to the substrate.

## Orthologs
fructose PTS system EIIB component (fruAb, K02769)
multiphosphoryl transfer protein (fruB, fpr, K11183): E. coli fruB
fructose PTS system EIIB component (levE, K11195)
fructose PTS system EIIA component (fruB, K02768)
multiphosphoryl transfer protein (fruB, K23993)
fructose PTS system EIIA component (levD, K11194)
fructose PTS system EIIBC or EIIC component (fruA, K02770): E. coli fruA

## History
EC 2.7.1.202 created 1972 as EC 2.7.1.69, part transferred 2016 to EC 2.7.1.202

## References
Waygood EB. Resolution of the phosphoenolpyruvate: fructose phosphotransferase system of Escherichia coli into two components: enzyme IIfructose and fructose-induced HPr-like protein (FPr). Can J Biochem 58:1144-6 (1980) PMID:7006754
Kornberg H. The roles of HPr and FPr in the utilization of fructose by Escherichia coli. FEBS Lett 194:12-5 (1986) PMID:3510127
Geerse RH et al. The PEP: fructose phosphotransferase system in Salmonella typhimurium: FPr combines enzyme IIIFru and pseudo-HPr activities. Mol Gen Genet 216:517-25 (1989) PMID:2546043
Kornberg HL and Lambourne LT. Role of the phosphoenolpyruvate-dependent fructose phosphotransferase system in the utilization of mannose by Escherichia coli. Proc Biol Sci 250:51-5 (1992) PMID:1361062
